vitamin K:oxidized-dithiothreitol oxidoreductase
KEGG reaction R03645

## Equation
Vitamin K + Oxidized dithiothreitol + H2O <=> Vitamin K epoxide + Dithiothreitol

## Compounds
  H2O (C00001, H2O)
  Dithiothreitol (C00265, C4H10O2S2)
  Oxidized dithiothreitol (C01119, C4H8O2S2)
  Vitamin K (C01628, C11H7O2R)
  Vitamin K epoxide (C16711, C11H7O3R)

## Substrate-product pairs
  Vitamin K / Vitamin K epoxide (RC00970)

## Enzymes
  1.1.4.2 Transferred to (EC 1.17.4.4)

## Orthologs
  vitamin-K-epoxide reductase (warfarin-sensitive) (VKORC1, K05357): human VKORC1L1, VKORC1

## Comment
  general reaction (see R03511 R09992)
